cyclobis-(1rarr6)-alpha-nigerosyl degradation (MetaCyc pathway; reactions matched in BKMS-react)

- 1,3-alpha-isomaltosidase (EC 3.2.1.204); no enzyme assigned: cyclobis-(1->6)-alpha-nigerosyl + H2O = alpha-isomaltosyl-(1->3)-isomaltose
   note: natural substrates
   ids: MetaCyc RXN-18149; BRENDA BR52184
- no enzyme assigned; 1,3-alpha-isomaltosidase (EC 3.2.1.204): alpha-isomaltosyl-(1->3)-isomaltose + H2O = 2 isomaltose
   note: natural substrates
   ids: MetaCyc RXN-18151; BRENDA BR52185
- oligo-1,6-glucosidase (EC 3.2.1.10) [Homo sapiens SI; Mus musculus Sis; Saccharomyces cerevisiae S288C IMA2, IMA5, IMA3, IMA1, IMA4; Bacillus subtilis subsp. subtilis str. 168 malL, ycdG, yugT]; lactase (EC 3.2.1.108) [Homo sapiens LCT]; beta-primeverosidase (EC 3.2.1.149); ginsenoside Rb1 beta-glucosidase (EC 3.2.1.192); alpha-glucosidase (EC 3.2.1.20) [Homo sapiens GANC, GAA, MGAM; Mus musculus Ganc, Gaa; Saccharomyces cerevisiae S288C MAL12, MAL32; Escherichia coli K-12 malZ]; isomaltose glucohydrolase (EC 3.2.1.205); beta-glucosidase (EC 3.2.1.21) [Homo sapiens GBA3; Escherichia coli K-12 bglX; Arabidopsis thaliana BGLU1, BGLU2, BGLU3, BGLU4, BGLU5, BGLU6, BGLU7, BGLU8, BGLU9, BGLU10, BGLU11, BGLU12]; beta-galactosidase (EC 3.2.1.23) [Homo sapiens GLB1, GLB1L, GLB1L2, GLB1L3; Mus musculus Glb1, Glb1l, Glb1l2, Glb1l3; Escherichia coli K-12 ebgA, lacZ; Arabidopsis thaliana BGAL10, BGAL11, BGAL12, BGAL13, BGAL14, BGAL15, BGAL16, BGAL17, BGAL1, BGAL2, BGAL3, BGAL4; Bacillus subtilis subsp. subtilis str. 168 yesZ, ganA]; alpha,alpha-trehalase (EC 3.2.1.28) [Homo sapiens TREH; Mus musculus Treh; Saccharomyces cerevisiae S288C ATH1, NTH1, NTH2; Escherichia coli K-12 treA, treF; Arabidopsis thaliana TRE1]; glucan 1,4-alpha-glucosidase (EC 3.2.1.3) [Homo sapiens MGAM2; Saccharomyces cerevisiae S288C SGA1]; amylo-alpha-1,6-glucosidase (EC 3.2.1.33) [Homo sapiens AGL; Saccharomyces cerevisiae S288C GDB1]; sucrose alpha-glucosidase (EC 3.2.1.48) [Homo sapiens SI; Mus musculus Sis]; no enzyme assigned; glucan 1,3-beta-glucosidase (EC 3.2.1.58) [Saccharomyces cerevisiae S288C BGL2, EXG1, EXG2, SPR1]; glucan 1,6-alpha-glucosidase (EC 3.2.1.70); glucan endo-1,6-beta-glucosidase (EC 3.2.1.75); Sulfolobus solfataricus beta-glycosidase (EC 3.2.1.B26); Sulfolobus shibatae beta-glycosidase (EC 3.2.1.B33); Pyrococcus horikoshii beta-glycosidase (EC 3.2.1.B40); 1,4-alpha-glucan 6-alpha-glucosyltransferase (EC 2.4.1.24): isomaltose + h2O = 2 D-glucose
   note: natural substrates
   ids: KEGG R01718,R06080; MetaCyc 3.2.1.10-RXN,RXN-10772,RXN-18147; SABIO-RK 11002,11820,1830; BRENDA BR16006,BR52186,BS115619,BS115715,BS140075,BS259692,BS370064,BS381581,BS401185
Gene names in square brackets are Swiss-Prot proteins with that EC number.